Cdh5: innate immunity interactions
Curated in InnateDB. Organism: Mus musculus.

Cdh5 interacts with Ctnna1 (physical association). coimmunoprecipitation, lung, PMID 24487320
Cdh5 interacts with Ctnnd1 (physical association). coimmunoprecipitation, lung, PMID 24487320
Cdh5 interacts with Epas1 (physical association; Cdh5 dna). electrophoretic mobility supershift assay, endothelial cell, heart, PMID 17563748
Cdh5 interacts with Jup (physical association). coimmunoprecipitation, lung, PMID 24487320
Ctnnb1 interacts with Cdh5 (physical association). anti bait coimmunoprecipitation, PMID 18337748; coimmunoprecipitation, lung, PMID 24487320